Arhgap29 (MGI:MGI:2443818)
GO-CAM causal activity model. Organism: Mus musculus.

Annotated activities:
- Arhgap29 has PDZ domain binding [sequence orthology: PMID 23209302]